Gene list: RONEMUS_DCL1-9_1.5X_21D_DN
Species: Arabidopsis thaliana
Database: PlantGSEA
Description: Down-regulated dcl1-9 1.5X 21d (ANOVA 0.01) (Table S4 PubmedID:16798886)
Collection: Literature

Genes (28):
ACR9 AGP26 AIG2 APL1 ASN1 AT1G03140 AT1G54520 AT1G54740 AT1G62510 AT2G20670 AT3G15450 AT4G17560 AT4G19160 AT4G27450 AT4G36530 AT5G35100 CT-BMY CXXS1 FADA FT GPX1 HCF244 J20 PIP1C RD2
STP1 TPS11 TRXF2
